DUMP biosynthesis in Brucella melitensis biotype 1 (strain ATCC 23456 / CCUG 17765 / NCTC 10094 / 16M)

Class: Pyrimidine metabolism

Sub-pathway: dUMP from dCTP (dUTP route)
Step 2 of 2: Deoxyuridine 5'-triphosphate nucleotidohydrolase, gene dut (BMEI0358), UniProt P64004, EC 3.6.1.23
  dUTP + H2O = dUMP + diphosphate + H(+) [RHEA:10248]
  Cofactors: Mg(2+)
  Function: This enzyme is involved in nucleotide metabolism: it produces dUMP, the immediate precursor of thymidine nucleotides and it decreases the intracellular concentration of dUTP so that uracil cannot be incorporated into DNA.
  Evidence for the pathway: by sequence model
